# FCGR2A (Fc gamma receptor IIa)

Organism: Homo sapiens
Source: PhosphoSitePlus regulatory sites

Modified sites with a known effect (1):
- Y240 phosphorylation: AAVVALIyCRKKRIS | domain TM | function: receptor internalization, altered | PMID 15075346

Protein type: Cell surface; Membrane protein, integral; Receptor, misc.
UniProt: P12318
